# Frs2-Grb2-Shp2 complex, FGF stimulated
Organism: Mus musculus
Source: CORUM 5.0

Subunits:
1. Frs2
2. Grb2
3. Ptpn11